Nefl (MGI:MGI:97313)
GO-CAM causal activity model. Organism: Mus musculus.

Annotated activities:
- Nefl acts causally upstream of or within positive regulation of axonogenesis [PMID 7946341]
- Nefl acts causally upstream of or within neuron projection morphogenesis (occurs in neuron; occurs in spinal cord) [PMID 10884316]
- Nefl acts causally upstream of or within microtubule cytoskeleton organization (occurs in spinal cord; occurs in neuron) [PMID 11487626]
- Nefl acts causally upstream of or within intermediate filament organization (occurs in motor neuron; occurs in spinal cord) [PMID 7946341]
- Nefl acts causally upstream of or within neurofilament cytoskeleton organization (occurs in peripheral nervous system neuron; occurs in sciatic nerve) [PMID 9398473]
- Nefl acts causally upstream of or within neurofilament cytoskeleton organization (occurs in neuron; occurs in spinal cord) [PMID 10461886]
- Nefl acts causally upstream of or within intermediate filament organization [PMID 2121744]
- Nefl acts causally upstream of or within neuromuscular process controlling balance [PMID 15884021]
- Nefl acts causally upstream of or within locomotion [PMID 15132161]
- Nefl acts causally upstream of or within neurofilament cytoskeleton organization (occurs in spinal cord ventral horn; occurs in motor neuron) [PMID 11343650]
- Nefl acts causally upstream of or within regulation of axon diameter [PMID 9398473]
- Nefl acts causally upstream of or within peripheral nervous system axon regeneration (occurs in sciatic nerve; occurs in peripheral nervous system neuron) [PMID 9398473]
- Nefl acts causally upstream of or within neurofilament cytoskeleton organization (occurs in neuron; occurs in spinal cord ventral horn) [PMID 16920084]
- Nefl acts causally upstream of or within intermediate filament bundle assembly (occurs in neuron; occurs in spinal cord) [PMID 10461886]
- Nefl acts causally upstream of or within neurofilament cytoskeleton organization [PMID 14561875]
- Nefl acts causally upstream of or within neurofilament cytoskeleton organization (occurs in neuron; occurs in optic nerve) [PMID 10350642]
- Nefl acts causally upstream of or within negative regulation of neuron apoptotic process (occurs in spinal cord) [PMID 7946341]
- Nefl has protein binding; input Myo5a [PMID 12403814]
- Nefl has protein binding; input Arhgef28; occurs in spinal cord [PMID 16236762]
- Nefl has protein binding; input Ndel1 [PMID 15208636]
Other statements:
- Nefl (located in axon (part of optic nerve; part of neuron)) [PMID 8110465]
- Nefl (located in axon (part of peripheral nervous system neuron; part of tongue)) [PMID 8821035]
- Nefl (located in intermediate filament) [PMID 2493000]
- Nefl (located in neurofilament (part of neural crest derived neuron; part of gut)) [PMID 10221457]
- Nefl (located in neurofilament (part of tongue; part of peripheral nervous system neuron)) [PMID 8821035]
- Nefl (located in neurofilament) [PMID 15242779]
- Nefl (located in neuron projection (part of neuron)) [PMID 11834298]
- Nefl (located in neuron projection) [PMID 19646951]
- intermediate filament bundle assembly (occurs in spinal cord) [PMID 10461886]
- neurofilament cytoskeleton organization (occurs in spinal cord) [PMID 10461886]
- neurofilament cytoskeleton organization (occurs in spinal cord) [PMID 11487626]
- neurofilament cytoskeleton organization (occurs in spinal cord) [PMID 15132161]